Curated chemical-gene interactions, Comparative Toxicogenomics Database (part 2 of 2)
Organism: Homo sapiens

- [the compound co-treated with Fluvastatin] results in increased expression of RIMS2 mRNA (PMID 16996129)
- [the compound co-treated with Fluvastatin] results in increased expression of RIN2 mRNA (PMID 16996129)
- 4-(5-benzo(1,3)dioxol-5-yl-4-pyridin-2-yl-1H-imidazol-2-yl)benzamide inhibits the reaction [the compound results in increased phosphorylation of SMAD3 protein] (PMID 28871336)
- [the compound co-treated with Fluvastatin] results in increased expression of SOS2 mRNA (PMID 16996129)
- [the compound co-treated with Fluvastatin] results in increased expression of SPIN2A mRNA (PMID 16996129)
- [the compound co-treated with Fluvastatin] results in increased expression of STK17A mRNA (PMID 16996129)
- the compound results in increased expression of and results in increased secretion of TGFB1 protein (PMID 28871336)
- [the compound co-treated with Fluvastatin] results in increased expression of TNFRSF10A mRNA (PMID 16996129)
- [Tretinoin co-treated with the compound] results in increased expression of TNFRSF10B mRNA (PMID 20349282)
- the compound inhibits the reaction [Dexamethasone results in decreased expression of TNFRSF11B mRNA] (PMID 11855844)
- the compound inhibits the reaction [Dexamethasone results in decreased expression of TNFRSF11B protein] (PMID 11855844)
- [Tretinoin co-treated with the compound] results in increased expression of TNFRSF12A mRNA (PMID 20349282)
- [Tretinoin co-treated with the compound] results in increased expression of TNFRSF1A mRNA (PMID 20349282)
- TAPI-2 inhibits the reaction [the compound results in decreased expression of TNFSF11 protein] (PMID 14753746)
- [Tretinoin co-treated with the compound] results in decreased expression of TP53 protein (PMID 20349282)
- [the compound co-treated with Fluvastatin] results in increased expression of TP53INP1 mRNA (PMID 16996129)
- Gossypol inhibits the reaction [the compound results in increased expression of TYMP mRNA] (PMID 19825521)
- [the compound co-treated with Fluvastatin] results in increased expression of WNT11 mRNA (PMID 16996129)

Effects on cell and tissue processes:
- [Vorinostat co-treated with the compound] results in increased apoptotic DNA fragmentation, in Pancreas, Cell Line, Tumor (PMID 18025282)
- geranylgeraniol inhibits the reaction [[Vorinostat co-treated with the compound] results in increased apoptotic process], in Pancreas, Cell Line, Tumor (PMID 18025282)
- geranylgeraniol inhibits the reaction [the compound promotes the reaction [Doxorubicin results in increased apoptotic process]], in Breast, Cell Line, Tumor (PMID 15455384)
- [Vorinostat co-treated with the compound] results in increased apoptotic process, in Pancreas, Cell Line, Tumor (PMID 18025282)
- [the compound co-treated with Melphalan] results in increased apoptotic process, in Myeloid Cells, Cell Line, Tumor (PMID 16917207)
- [the compound co-treated with Simvastatin] results in increased apoptotic process, in Myeloid Cells, Cell Line, Tumor (PMID 16917207)
- the compound promotes the reaction [Doxorubicin results in increased apoptotic process], in Breast, Cell Line, Tumor (PMID 15455384)
- the compound promotes the reaction [Doxorubicin results in increased apoptotic process], in Prostate, Cell Line, Tumor (PMID 15455384)
- the compound promotes the reaction [Letrozole results in increased apoptotic process], in Breast, Cell Line, Tumor (PMID 20160726)
- the compound results in increased apoptotic process, in Breast, Cell Line, Tumor (PMID 15455384, 20160726)
- the compound results in increased apoptotic process, in Bone Marrow, Plasma Cells, Cells, Cultured (PMID 12406088)
- the compound results in increased apoptotic process, in Stromal Cells, Tumor Cells, Cultured (PMID 15037971)
- the compound results in increased apoptotic process, in Tumor Cells, Cultured (PMID 15346059)
- the compound results in increased apoptotic process, in Kidney, Cell Line, Tumor (PMID 17070308)
- the compound results in increased apoptotic process, in HEK293 Cells (PMID 35587103)
- Docetaxel promotes the reaction [the compound results in decreased cell population proliferation], in Prostate, Cell Line, Tumor (PMID 19103299)
- [Docetaxel promotes the reaction [the compound results in decreased cell population proliferation]] which results in decreased expression of BCL2 protein, in Prostate, Cell Line, Tumor (PMID 19103299)
- the compound promotes the reaction [Docetaxel results in decreased cell population proliferation], in Prostate, Cell Line, Tumor (PMID 19103299)
- [the compound promotes the reaction [Docetaxel results in decreased cell population proliferation]] which results in decreased expression of BCL2 protein, in Prostate, Cell Line, Tumor (PMID 19103299)
- the compound results in decreased cell population proliferation, in Breast, Cell Line, Tumor (PMID 20160726)
- the compound results in decreased cell population proliferation, in Prostate, Cell Line, Tumor (PMID 19103299)
- the compound results in decreased cell population proliferation, in HEK293 Cells (PMID 35587103)
- the compound results in decreased cellular metabolic process, in Kidney Tubules, Proximal, Cell Line, Transformed (PMID 31076804)
- the compound results in decreased cellular metabolic process, in HEK293 Cells (PMID 35587103)
- the compound results in increased detection of oxidative stress, in HEK293 Cells (PMID 35587103)
- [the compound results in increased detection of oxidative stress] which results in decreased abundance of Glutathione, in HEK293 Cells (PMID 35587103)
- [the compound results in increased detection of oxidative stress] which results in increased abundance of Reactive Oxygen Species, in HEK293 Cells (PMID 35587103)
- Oxygen deficiency promotes the reaction [the compound results in decreased lactate biosynthetic process], in Kidney Tubules, Proximal, Cell Line, Transformed (PMID 25536518)
- the compound results in decreased lactate biosynthetic process, in Kidney Tubules, Proximal, Cell Line, Transformed (PMID 25536518)
- the compound results in increased necrotic cell death, in HEK293 Cells (PMID 35587103)
- Panobinostat promotes the reaction [the compound results in increased negative regulation of cell population proliferation], in Granulocyte Precursor Cells, Cell Line, Tumor (PMID 24157872)
- Panobinostat promotes the reaction [the compound results in increased negative regulation of cell population proliferation], in Prostate, Cell Line, Tumor (PMID 24157872)
- the compound promotes the reaction [Panobinostat results in increased negative regulation of cell population proliferation], in Granulocyte Precursor Cells, Cell Line, Tumor (PMID 24157872)
- the compound promotes the reaction [Panobinostat results in increased negative regulation of cell population proliferation], in Prostate, Cell Line, Tumor (PMID 24157872)
- the compound results in increased negative regulation of cell population proliferation, in Prostate, Cell Line, Tumor (PMID 24157872)
- the compound results in increased negative regulation of cell population proliferation, in Granulocyte Precursor Cells, Cell Line, Tumor (PMID 24157872)
- Acetylcysteine inhibits the reaction [[Panobinostat co-treated with the compound] results in increased positive regulation of apoptotic process], in Prostate, Cell Line, Tumor (PMID 24157872)
- Acetylcysteine inhibits the reaction [[Panobinostat co-treated with the compound] results in increased positive regulation of apoptotic process], in Granulocyte Precursor Cells, Cell Line, Tumor (PMID 24157872)
- geranylgeraniol inhibits the reaction [[Panobinostat co-treated with the compound] results in increased positive regulation of apoptotic process], in Prostate, Cell Line, Tumor (PMID 24157872)
- geranylgeraniol inhibits the reaction [[Panobinostat co-treated with the compound] results in increased positive regulation of apoptotic process], in Granulocyte Precursor Cells, Cell Line, Tumor (PMID 24157872)
- [Panobinostat co-treated with the compound] results in increased positive regulation of apoptotic process, in Prostate, Cell Line, Tumor (PMID 24157872)
- [Panobinostat co-treated with the compound] results in increased positive regulation of apoptotic process, in Granulocyte Precursor Cells, Cell Line, Tumor (PMID 24157872)
- [SB 203580 affects the susceptibility to the compound] which results in increased positive regulation of apoptotic process, in Prostate, Cell Line, Tumor (PMID 24157872)
- the compound results in increased positive regulation of apoptotic process, in Kidney Tubules, Proximal, Epithelial Cells, Cell Line (PMID 28871336)
- the compound results in increased positive regulation of apoptotic process, in Prostate, Cell Line, Tumor (PMID 24157872)
- the compound results in increased positive regulation of collagen biosynthetic process, in Kidney Tubules, Proximal, Epithelial Cells, Cell Line (PMID 28871336)
- the compound results in increased positive regulation of collagen biosynthetic process, in HEK293 Cells (PMID 28871336)
- Panobinostat inhibits the reaction [the compound results in increased positive regulation of p38MAPK cascade], in Prostate, Cell Line, Tumor (PMID 24157872)
- Panobinostat inhibits the reaction [the compound results in increased positive regulation of p38MAPK cascade], in Granulocyte Precursor Cells, Cell Line, Tumor (PMID 24157872)
- the compound results in increased positive regulation of p38MAPK cascade, in Prostate, Cell Line, Tumor (PMID 24157872)
- the compound results in increased positive regulation of p38MAPK cascade, in Granulocyte Precursor Cells, Cell Line, Tumor (PMID 24157872)
- Acetylcysteine inhibits the reaction [[Panobinostat co-treated with the compound] results in increased positive regulation of reactive oxygen species biosynthetic process], in Prostate, Cell Line, Tumor (PMID 24157872)
- Acetylcysteine inhibits the reaction [[Panobinostat co-treated with the compound] results in increased positive regulation of reactive oxygen species biosynthetic process], in Granulocyte Precursor Cells, Cell Line, Tumor (PMID 24157872)
- [Panobinostat co-treated with the compound] results in increased positive regulation of reactive oxygen species biosynthetic process, in Prostate, Cell Line, Tumor (PMID 24157872)
- [Panobinostat co-treated with the compound] results in increased positive regulation of reactive oxygen species biosynthetic process, in Granulocyte Precursor Cells, Cell Line, Tumor (PMID 24157872)
- the compound results in increased positive regulation of reactive oxygen species biosynthetic process, in Kidney Tubules, Proximal, Epithelial Cells, Cell Line (PMID 28871336)
- the compound results in increased positive regulation of sequestering of triglyceride, in Kidney Tubules, Proximal, Epithelial Cells, Cell Line (PMID 28871336)
- the compound results in increased positive regulation of transforming growth factor beta receptor signaling pathway, in Kidney Tubules, Proximal, Epithelial Cells, Cell Line (PMID 28871336)
- the compound results in decreased protein prenylation, in Lymphocytes, Cell Line, Transformed (PMID 27377765)
- the compound results in decreased regulation of actin cytoskeleton organization, in Kidney Tubules, Proximal, Epithelial Cells, Cell Line (PMID 28871336)
- the compound affects regulation of cellular metabolic process, in Kidney Tubules, Proximal, Epithelial Cells, Cell Line (PMID 28871336)
- [the compound affects regulation of cellular metabolic process] which results in decreased abundance of Acetylcarnitine, in Kidney Tubules, Proximal, Epithelial Cells, Cell Line (PMID 28871336)
- [the compound affects regulation of cellular metabolic process] which results in decreased abundance of Adenosine Diphosphate, in Kidney Tubules, Proximal, Epithelial Cells, Cell Line (PMID 28871336)
- [the compound affects regulation of cellular metabolic process] which results in decreased abundance of Adenosine Diphosphate Glucose, in Kidney Tubules, Proximal, Epithelial Cells, Cell Line (PMID 28871336)
- [the compound affects regulation of cellular metabolic process] which results in decreased abundance of Alanine, in Kidney Tubules, Proximal, Epithelial Cells, Cell Line (PMID 28871336)
- [the compound affects regulation of cellular metabolic process] which results in decreased abundance of alpha-aminobutyric acid, in Kidney Tubules, Proximal, Epithelial Cells, Cell Line (PMID 28871336)
- [the compound affects regulation of cellular metabolic process] which results in decreased abundance of aminoimidazole ribotide, in Kidney Tubules, Proximal, Epithelial Cells, Cell Line (PMID 28871336)
- [the compound affects regulation of cellular metabolic process] which results in decreased abundance of butyrylcarnitine, in Kidney Tubules, Proximal, Epithelial Cells, Cell Line (PMID 28871336)
- [the compound affects regulation of cellular metabolic process] which results in decreased abundance of Carnosine, in Kidney Tubules, Proximal, Epithelial Cells, Cell Line (PMID 28871336)
- [the compound affects regulation of cellular metabolic process] which results in decreased abundance of CDP ethanolamine, in Kidney Tubules, Proximal, Epithelial Cells, Cell Line (PMID 28871336)
- [the compound affects regulation of cellular metabolic process] which results in decreased abundance of Citrates, in Kidney Tubules, Proximal, Epithelial Cells, Cell Line (PMID 28871336)
- [the compound affects regulation of cellular metabolic process] which results in decreased abundance of Creatine, in Kidney Tubules, Proximal, Epithelial Cells, Cell Line (PMID 28871336)
- [the compound affects regulation of cellular metabolic process] which results in decreased abundance of Cystathionine, in Kidney Tubules, Proximal, Epithelial Cells, Cell Line (PMID 28871336)
- [the compound affects regulation of cellular metabolic process] which results in decreased abundance of Cytidine Diphosphate Choline, in Kidney Tubules, Proximal, Epithelial Cells, Cell Line (PMID 28871336)
- [the compound affects regulation of cellular metabolic process] which results in decreased abundance of Cytidine Monophosphate, in Kidney Tubules, Proximal, Epithelial Cells, Cell Line (PMID 28871336)
- [the compound affects regulation of cellular metabolic process] which results in decreased abundance of Cytosine, in Kidney Tubules, Proximal, Epithelial Cells, Cell Line (PMID 28871336)
- [the compound affects regulation of cellular metabolic process] which results in decreased abundance of Dicarboxylic Acids, in Kidney Tubules, Proximal, Epithelial Cells, Cell Line (PMID 28871336)
- [the compound affects regulation of cellular metabolic process] which results in decreased abundance of dimethylglycine, in Kidney Tubules, Proximal, Epithelial Cells, Cell Line (PMID 28871336)
- [the compound affects regulation of cellular metabolic process] which results in decreased abundance of fructose-1,6-diphosphate, in Kidney Tubules, Proximal, Epithelial Cells, Cell Line (PMID 28871336)
- [the compound affects regulation of cellular metabolic process] which results in decreased abundance of glucosamine 6-phosphate, in Kidney Tubules, Proximal, Epithelial Cells, Cell Line (PMID 28871336)
- [the compound affects regulation of cellular metabolic process] which results in decreased abundance of Glutathione, in Kidney Tubules, Proximal, Epithelial Cells, Cell Line (PMID 28871336)
- [the compound affects regulation of cellular metabolic process] which results in decreased abundance of Glutathione Disulfide, in Kidney Tubules, Proximal, Epithelial Cells, Cell Line (PMID 28871336)
- [the compound affects regulation of cellular metabolic process] which results in decreased abundance of Glycerylphosphorylcholine, in Kidney Tubules, Proximal, Epithelial Cells, Cell Line (PMID 28871336)
- [the compound affects regulation of cellular metabolic process] which results in decreased abundance of Guanosine Diphosphate, in Kidney Tubules, Proximal, Epithelial Cells, Cell Line (PMID 28871336)
- [the compound affects regulation of cellular metabolic process] which results in decreased abundance of Guanosine Diphosphate Fucose, in Kidney Tubules, Proximal, Epithelial Cells, Cell Line (PMID 28871336)
- [the compound affects regulation of cellular metabolic process] which results in decreased abundance of homocysteic acid, in Kidney Tubules, Proximal, Epithelial Cells, Cell Line (PMID 28871336)
- [the compound affects regulation of cellular metabolic process] which results in decreased abundance of hypotaurine, in Kidney Tubules, Proximal, Epithelial Cells, Cell Line (PMID 28871336)
- [the compound affects regulation of cellular metabolic process] which results in decreased abundance of Inosine, in Kidney Tubules, Proximal, Epithelial Cells, Cell Line (PMID 28871336)
- [the compound affects regulation of cellular metabolic process] which results in decreased abundance of Inosine Monophosphate, in Kidney Tubules, Proximal, Epithelial Cells, Cell Line (PMID 28871336)
- [the compound affects regulation of cellular metabolic process] which results in decreased abundance of isospaglumic acid, in Kidney Tubules, Proximal, Epithelial Cells, Cell Line (PMID 28871336)
- [the compound affects regulation of cellular metabolic process] which results in decreased abundance of lysophosphatidylserine, in Kidney Tubules, Proximal, Epithelial Cells, Cell Line (PMID 28871336)
- [the compound affects regulation of cellular metabolic process] which results in decreased abundance of Methacholine Compounds, in Kidney Tubules, Proximal, Epithelial Cells, Cell Line (PMID 28871336)
- [the compound affects regulation of cellular metabolic process] which results in decreased abundance of N-acetylalanine, in Kidney Tubules, Proximal, Epithelial Cells, Cell Line (PMID 28871336)
- [the compound affects regulation of cellular metabolic process] which results in decreased abundance of NAD, in Kidney Tubules, Proximal, Epithelial Cells, Cell Line (PMID 28871336)
- [the compound affects regulation of cellular metabolic process] which results in decreased abundance of NADP, in Kidney Tubules, Proximal, Epithelial Cells, Cell Line (PMID 28871336)
- [the compound affects regulation of cellular metabolic process] which results in decreased abundance of Phosphoenolpyruvate, in Kidney Tubules, Proximal, Epithelial Cells, Cell Line (PMID 28871336)
- [the compound affects regulation of cellular metabolic process] which results in decreased abundance of phosphorylethanolamine, in Kidney Tubules, Proximal, Epithelial Cells, Cell Line (PMID 28871336)
- [the compound affects regulation of cellular metabolic process] which results in decreased abundance of picolinic acid, in Kidney Tubules, Proximal, Epithelial Cells, Cell Line (PMID 28871336)
- [the compound affects regulation of cellular metabolic process] which results in decreased abundance of propionylcarnitine, in Kidney Tubules, Proximal, Epithelial Cells, Cell Line (PMID 28871336)
- [the compound affects regulation of cellular metabolic process] which results in decreased abundance of S-(1,2-dicarboxyethyl)glutathione, in Kidney Tubules, Proximal, Epithelial Cells, Cell Line (PMID 28871336)
- [the compound affects regulation of cellular metabolic process] which results in decreased abundance of S-Adenosylmethionine, in Kidney Tubules, Proximal, Epithelial Cells, Cell Line (PMID 28871336)
- [the compound affects regulation of cellular metabolic process] which results in decreased abundance of Sphingosine, in Kidney Tubules, Proximal, Epithelial Cells, Cell Line (PMID 28871336)
- [the compound affects regulation of cellular metabolic process] which results in decreased abundance of Thymidine, in Kidney Tubules, Proximal, Epithelial Cells, Cell Line (PMID 28871336)
- [the compound affects regulation of cellular metabolic process] which results in decreased abundance of Trimethyl Ammonium Compounds, in Kidney Tubules, Proximal, Epithelial Cells, Cell Line (PMID 28871336)
- [the compound affects regulation of cellular metabolic process] which results in decreased abundance of Uridine Diphosphate, in Kidney Tubules, Proximal, Epithelial Cells, Cell Line (PMID 28871336)
- [the compound affects regulation of cellular metabolic process] which results in decreased abundance of Uridine Diphosphate N-Acetylglucosamine, in Kidney Tubules, Proximal, Epithelial Cells, Cell Line (PMID 28871336)
- [the compound affects regulation of cellular metabolic process] which results in decreased abundance of Uridine Monophosphate, in Kidney Tubules, Proximal, Epithelial Cells, Cell Line (PMID 28871336)
- [the compound affects regulation of cellular metabolic process] which results in increased abundance of Adenine, in Kidney Tubules, Proximal, Epithelial Cells, Cell Line (PMID 28871336)
- [the compound affects regulation of cellular metabolic process] which results in increased abundance of anandamide, in Kidney Tubules, Proximal, Epithelial Cells, Cell Line (PMID 28871336)
- [the compound affects regulation of cellular metabolic process] which results in increased abundance of Arachidonic Acid, in Kidney Tubules, Proximal, Epithelial Cells, Cell Line (PMID 28871336)
- [the compound affects regulation of cellular metabolic process] which results in increased abundance of arachidonoyltaurine, in Kidney Tubules, Proximal, Epithelial Cells, Cell Line (PMID 28871336)
- [the compound affects regulation of cellular metabolic process] which results in increased abundance of Cytidine Diphosphate, in Kidney Tubules, Proximal, Epithelial Cells, Cell Line (PMID 28871336)
- [the compound affects regulation of cellular metabolic process] which results in increased abundance of Flavin-Adenine Dinucleotide, in Kidney Tubules, Proximal, Epithelial Cells, Cell Line (PMID 28871336)
- [the compound affects regulation of cellular metabolic process] which results in increased abundance of Flavin Mononucleotide, in Kidney Tubules, Proximal, Epithelial Cells, Cell Line (PMID 28871336)
- [the compound affects regulation of cellular metabolic process] which results in increased abundance of gluconic acid, in Kidney Tubules, Proximal, Epithelial Cells, Cell Line (PMID 28871336)
- [the compound affects regulation of cellular metabolic process] which results in increased abundance of Guanosine Diphosphate, in Kidney Tubules, Proximal, Epithelial Cells, Cell Line (PMID 28871336)
- [the compound affects regulation of cellular metabolic process] which results in increased abundance of hexanoylcarnitine, in Kidney Tubules, Proximal, Epithelial Cells, Cell Line (PMID 28871336)
- [the compound affects regulation of cellular metabolic process] which results in increased abundance of Hexosamines, in Kidney Tubules, Proximal, Epithelial Cells, Cell Line (PMID 28871336)
- [the compound affects regulation of cellular metabolic process] which results in increased abundance of Histamine, in Kidney Tubules, Proximal, Epithelial Cells, Cell Line (PMID 28871336)
- [the compound affects regulation of cellular metabolic process] which results in increased abundance of Ketoglutaric Acids, in Kidney Tubules, Proximal, Epithelial Cells, Cell Line (PMID 28871336)
- [the compound affects regulation of cellular metabolic process] which results in increased abundance of Lysophosphatidylcholines, in Kidney Tubules, Proximal, Epithelial Cells, Cell Line (PMID 28871336)
- [the compound affects regulation of cellular metabolic process] which results in increased abundance of N-acetylglucosamine-1-phosphate, in Kidney Tubules, Proximal, Epithelial Cells, Cell Line (PMID 28871336)
- [the compound affects regulation of cellular metabolic process] which results in increased abundance of N-oleoyl taurine, in Kidney Tubules, Proximal, Epithelial Cells, Cell Line (PMID 28871336)
- [the compound affects regulation of cellular metabolic process] which results in increased abundance of Thiamine, in Kidney Tubules, Proximal, Epithelial Cells, Cell Line (PMID 28871336)
- [the compound affects regulation of cellular metabolic process] which results in increased abundance of thymidine 5'-triphosphate, in Kidney Tubules, Proximal, Epithelial Cells, Cell Line (PMID 28871336)
- [the compound affects regulation of cellular metabolic process] which results in increased abundance of Uracil, in Kidney Tubules, Proximal, Epithelial Cells, Cell Line (PMID 28871336)
- [the compound affects regulation of cellular metabolic process] which results in increased abundance of Uridine Diphosphate Glucuronic Acid, in Kidney Tubules, Proximal, Epithelial Cells, Cell Line (PMID 28871336)
- [the compound affects regulation of cellular metabolic process] which results in increased abundance of Uridine Monophosphate, in Kidney Tubules, Proximal, Epithelial Cells, Cell Line (PMID 28871336)
- [the compound affects regulation of cellular metabolic process] which results in increased abundance of Urocanic Acid, in Kidney Tubules, Proximal, Epithelial Cells, Cell Line (PMID 28871336)
- the compound results in decreased regulation of fatty acid metabolic process, in Kidney Tubules, Proximal, Epithelial Cells, Cell Line (PMID 28871336)
- [the compound results in decreased regulation of fatty acid metabolic process] which results in decreased abundance of Betaine, in Kidney Tubules, Proximal, Epithelial Cells, Cell Line (PMID 28871336)
- [the compound results in decreased regulation of fatty acid metabolic process] which results in decreased abundance of Carnitine, in Kidney Tubules, Proximal, Epithelial Cells, Cell Line (PMID 28871336)
- [the compound results in decreased regulation of fatty acid metabolic process] which results in decreased abundance of Taurine, in Kidney Tubules, Proximal, Epithelial Cells, Cell Line (PMID 28871336)
- [the compound results in decreased regulation of fatty acid metabolic process] which results in increased abundance of myristoylcarnitine, in Kidney Tubules, Proximal, Epithelial Cells, Cell Line (PMID 28871336)
- [the compound results in decreased regulation of fatty acid metabolic process] which results in increased abundance of Oleic Acid, in Kidney Tubules, Proximal, Epithelial Cells, Cell Line (PMID 28871336)
- [the compound results in decreased regulation of fatty acid metabolic process] which results in increased abundance of Palmitoylcarnitine, in Kidney Tubules, Proximal, Epithelial Cells, Cell Line (PMID 28871336)
- [the compound results in decreased regulation of fatty acid metabolic process] which results in increased abundance of phytosphingosine, in Kidney Tubules, Proximal, Epithelial Cells, Cell Line (PMID 28871336)
- [the compound results in decreased regulation of fatty acid metabolic process] which results in increased abundance of safingol, in Kidney Tubules, Proximal, Epithelial Cells, Cell Line (PMID 28871336)
- [the compound results in decreased regulation of fatty acid metabolic process] which results in increased abundance of stearic acid, in Kidney Tubules, Proximal, Epithelial Cells, Cell Line (PMID 28871336)
- [the compound results in decreased regulation of fatty acid metabolic process] which results in increased uptake of and results in decreased oxidation of Palmitic Acid, in Kidney Tubules, Proximal, Epithelial Cells, Cell Line (PMID 28871336)
- [Vorinostat co-treated with the compound] results in decreased regulation of mitochondrial membrane potential, in Pancreas, Cell Line, Tumor (PMID 18025282)
- the compound results in increased SMAD protein signal transduction, in Kidney Tubules, Proximal, Epithelial Cells, Cell Line (PMID 28871336)

Compound: Zoledronic Acid (MeSH D000077211)
